CLPSL1 (Homo sapiens): relations recorded in Comparative Toxicogenomics Database

CLPSL1 is affected by aflatoxin B1 [PMID 27153756]; benzo[a]pyrene [PMID 27901495]; ethylparaben [PMID 37690743]; permethrin [PMID 37047231].